A mathematical model (Saccharomyces cerevisiae)

- function_177(Keq_r_0667, Vmax_r_0667, intracellular, kmp_s_0183r_0667, kmp_s_0430r_0667, kms_s_0949r_0667, s_0183, s_0430, s_0949) = Vmax_r_0667 * (1 / kms_s_0949r_0667)^1 * (s_0949^1 - s_0183^1 * s_0430^1 / Keq_r_0667) / (1 + s_0949 / kms_s_0949r_0667 + (1 + s_0183 / kmp_s_0183r_0667) * (1 + s_0430 / kmp_s_0430r_0667) - 1) / intracellular
- function_178(Keq_r_0673, Vmax_r_0673, intracellular, kmp_s_0963r_0673, kms_s_0040r_0673, s_0040, s_0963) = Vmax_r_0673 * (1 / kms_s_0040r_0673)^1 * (s_0040^1 - s_0963^1 / Keq_r_0673) / (1 + s_0040 / kms_s_0040r_0673 + 1 + s_0963 / kmp_s_0963r_0673 - 1) / intracellular
- function_179(Keq_r_0674, Vmax_r_0674, intracellular, kmp_s_0185r_0674, kmp_s_0925r_0674, kms_s_0297r_0674, kms_s_0899r_0674, s_0185, s_0297, s_0899, s_0925) = Vmax_r_0674 * (1 / kms_s_0297r_0674)^1 * (1 / kms_s_0899r_0674)^1 * (s_0297^1 * s_0899^1 - s_0185^1 * s_0925^1 / Keq_r_0674) / ((1 + s_0297 / kms_s_0297r_0674) * (1 + s_0899 / kms_s_0899r_0674) + (1 + s_0185 / kmp_s_0185r_0674) * (1 + s_0925 / kmp_s_0925r_0674) - 1) / intracellular
- function_180(Keq_r_0688, Vmax_r_0688, intracellular, kmp_s_0069r_0688, kmp_s_1082r_0688, kms_s_0763_br_0688, kms_s_1087r_0688, kms_s_1156r_0688, s_0069, s_0763_b, s_1082, s_1087, s_1156) = Vmax_r_0688 * (1 / kms_s_0763_br_0688)^1 * (1 / kms_s_1087r_0688)^1 * (1 / kms_s_1156r_0688)^1 * (s_0763_b^1 * s_1087^1 * s_1156^1 - s_0069^1 * s_1082^1 / Keq_r_0688) / ((1 + s_0763_b / kms_s_0763_br_0688) * (1 + s_1087 / kms_s_1087r_0688) * (1 + s_1156 / kms_s_1156r_0688) + (1 + s_0069 / kmp_s_0069r_0688) * (1 + s_1082 / kmp_s_1082r_0688) - 1) / intracellular
- function_181(Keq_r_0697, Vmax_r_0697, intracellular, kmp_s_0605r_0697, kmp_s_0710r_0697, kms_s_0553r_0697, kms_s_0755r_0697, kms_s_0763_br_0697, s_0553, s_0605, s_0710, s_0755, s_0763_b) = Vmax_r_0697 * (1 / kms_s_0553r_0697)^1 * (1 / kms_s_0755r_0697)^1 * (1 / kms_s_0763_br_0697)^1 * (s_0553^1 * s_0755^1 * s_0763_b^1 - s_0605^1 * s_0710^1 / Keq_r_0697) / ((1 + s_0553 / kms_s_0553r_0697) * (1 + s_0755 / kms_s_0755r_0697) * (1 + s_0763_b / kms_s_0763_br_0697) + (1 + s_0605 / kmp_s_0605r_0697) * (1 + s_0710 / kmp_s_0710r_0697) - 1) / intracellular
- function_182(Keq_r_0698, Vmax_r_0698, intracellular, kmp_s_0554r_0698, kms_s_0539r_0698, s_0539, s_0554) = Vmax_r_0698 * (1 / kms_s_0539r_0698)^1 * (s_0539^1 - s_0554^1 / Keq_r_0698) / (1 + s_0539 / kms_s_0539r_0698 + 1 + s_0554 / kmp_s_0554r_0698 - 1) / intracellular
- function_183(Keq_r_0699, Vmax_r_0699, intracellular, kmp_s_0122r_0699, kmp_s_0763_br_0699, kms_s_0015r_0699, kms_s_1434_br_0699, s_0015, s_0122, s_0763_b, s_1434_b) = Vmax_r_0699 * (1 / kms_s_0015r_0699)^1 * (1 / kms_s_1434_br_0699)^1 * (s_0015^1 * s_1434_b^1 - s_0122^1 * s_0763_b^1 / Keq_r_0699) / ((1 + s_0015 / kms_s_0015r_0699) * (1 + s_1434_b / kms_s_1434_br_0699) + (1 + s_0122 / kmp_s_0122r_0699) * (1 + s_0763_b / kmp_s_0763_br_0699) - 1) / intracellular
- function_184(Keq_r_0701, Vmax_r_0701, intracellular, kmp_s_0605r_0701, kmp_s_1207r_0701, kmp_s_1293r_0701, kms_s_0446r_0701, kms_s_0933r_0701, kms_s_1434_br_0701, s_0446, s_0605, s_0933, s_1207, s_1293, s_1434_b) = Vmax_r_0701 * (1 / kms_s_0446r_0701)^1 * (1 / kms_s_0933r_0701)^1 * (1 / kms_s_1434_br_0701)^1 * (s_0446^1 * s_0933^1 * s_1434_b^1 - s_0605^1 * s_1207^1 * s_1293^1 / Keq_r_0701) / ((1 + s_0446 / kms_s_0446r_0701) * (1 + s_0933 / kms_s_0933r_0701) * (1 + s_1434_b / kms_s_1434_br_0701) + (1 + s_0605 / kmp_s_0605r_0701) * (1 + s_1207 / kmp_s_1207r_0701) * (1 + s_1293 / kmp_s_1293r_0701) - 1) / intracellular
- function_185(Keq_r_0702, Vmax_r_0702, intracellular, kmp_s_0309r_0702, kmp_s_0763_br_0702, kmp_s_0933r_0702, kms_s_0328r_0702, kms_s_0917r_0702, s_0309, s_0328, s_0763_b, s_0917, s_0933) = Vmax_r_0702 * (1 / kms_s_0328r_0702)^1 * (1 / kms_s_0917r_0702)^1 * (s_0328^1 * s_0917^1 - s_0309^1 * s_0763_b^1 * s_0933^1 / Keq_r_0702) / ((1 + s_0328 / kms_s_0328r_0702) * (1 + s_0917 / kms_s_0917r_0702) + (1 + s_0309 / kmp_s_0309r_0702) * (1 + s_0763_b / kmp_s_0763_br_0702) * (1 + s_0933 / kmp_s_0933r_0702) - 1) / intracellular
- function_186(Keq_r_0707, Vmax_r_0707, intracellular, kmp_s_0015r_0707, kmp_s_1096r_0707, kms_s_0307r_0707, kms_s_1091r_0707, s_0015, s_0307, s_1091, s_1096) = Vmax_r_0707 * (1 / kms_s_0307r_0707)^1 * (1 / kms_s_1091r_0707)^1 * (s_0307^1 * s_1091^1 - s_0015^1 * s_1096^1 / Keq_r_0707) / ((1 + s_0307 / kms_s_0307r_0707) * (1 + s_1091 / kms_s_1091r_0707) + (1 + s_0015 / kmp_s_0015r_0707) * (1 + s_1096 / kmp_s_1096r_0707) - 1) / intracellular
- function_187(Keq_r_0712, Vmax_r_0712, intracellular, kmp_s_0022r_0712, kmp_s_0481r_0712, kmp_s_0763_br_0712, kms_s_0031r_0712, kms_s_0521r_0712, s_0022, s_0031, s_0481, s_0521, s_0763_b) = Vmax_r_0712 * (1 / kms_s_0031r_0712)^1 * (1 / kms_s_0521r_0712)^1 * (s_0031^1 * s_0521^1 - s_0022^1 * s_0481^1 * s_0763_b^1 / Keq_r_0712) / ((1 + s_0031 / kms_s_0031r_0712) * (1 + s_0521 / kms_s_0521r_0712) + (1 + s_0022 / kmp_s_0022r_0712) * (1 + s_0481 / kmp_s_0481r_0712) * (1 + s_0763_b / kmp_s_0763_br_0712) - 1) / intracellular
- function_188(Keq_r_0715, Vmax_r_0715, intracellular, kmp_s_0400r_0715, kmp_s_0470r_0715, kmp_s_0850r_0715, kmp_s_1207r_0715, kms_s_0021r_0715, kms_s_0446r_0715, s_0021, s_0400, s_0446, s_0470, s_0850, s_1207) = Vmax_r_0715 * (1 / kms_s_0021r_0715)^1 * (1 / kms_s_0446r_0715)^1 * (s_0021^1 * s_0446^1 - s_0400^1 * s_0470^1 * s_0850^1 * s_1207^1 / Keq_r_0715) / ((1 + s_0021 / kms_s_0021r_0715) * (1 + s_0446 / kms_s_0446r_0715) + (1 + s_0400 / kmp_s_0400r_0715) * (1 + s_0470 / kmp_s_0470r_0715) * (1 + s_0850 / kmp_s_0850r_0715) * (1 + s_1207 / kmp_s_1207r_0715) - 1) / intracellular
- function_189(Keq_r_0719, Vmax_r_0719, intracellular, kmp_s_0247r_0719, kmp_s_0763_br_0719, kmp_s_1096r_0719, kms_s_0046r_0719, kms_s_1091r_0719, s_0046, s_0247, s_0763_b, s_1091, s_1096) = Vmax_r_0719 * (1 / kms_s_0046r_0719)^1 * (1 / kms_s_1091r_0719)^1 * (s_0046^1 * s_1091^1 - s_0247^1 * s_0763_b^1 * s_1096^1 / Keq_r_0719) / ((1 + s_0046 / kms_s_0046r_0719) * (1 + s_1091 / kms_s_1091r_0719) + (1 + s_0247 / kmp_s_0247r_0719) * (1 + s_0763_b / kmp_s_0763_br_0719) * (1 + s_1096 / kmp_s_1096r_0719) - 1) / intracellular
- function_190(Keq_r_0720, Vmax_r_0720, intracellular, kmp_s_0257r_0720, kmp_s_0763_br_0720, kmp_s_1096r_0720, kms_s_0052r_0720, kms_s_1091r_0720, s_0052, s_0257, s_0763_b, s_1091, s_1096) = Vmax_r_0720 * (1 / kms_s_0052r_0720)^1 * (1 / kms_s_1091r_0720)^1 * (s_0052^1 * s_1091^1 - s_0257^1 * s_0763_b^1 * s_1096^1 / Keq_r_0720) / ((1 + s_0052 / kms_s_0052r_0720) * (1 + s_1091 / kms_s_1091r_0720) + (1 + s_0257 / kmp_s_0257r_0720) * (1 + s_0763_b / kmp_s_0763_br_0720) * (1 + s_1096 / kmp_s_1096r_0720) - 1) / intracellular
- function_191(Keq_r_0721, Vmax_r_0721, intracellular, kmp_s_0254r_0721, kmp_s_0763_br_0721, kmp_s_1096r_0721, kms_s_0234r_0721, kms_s_1091r_0721, s_0234, s_0254, s_0763_b, s_1091, s_1096) = Vmax_r_0721 * (1 / kms_s_0234r_0721)^1 * (1 / kms_s_1091r_0721)^1 * (s_0234^1 * s_1091^1 - s_0254^1 * s_0763_b^1 * s_1096^1 / Keq_r_0721) / ((1 + s_0234 / kms_s_0234r_0721) * (1 + s_1091 / kms_s_1091r_0721) + (1 + s_0254 / kmp_s_0254r_0721) * (1 + s_0763_b / kmp_s_0763_br_0721) * (1 + s_1096 / kmp_s_1096r_0721) - 1) / intracellular
- function_192(Keq_r_0722, Vmax_r_0722, intracellular, kmp_s_0261r_0722, kmp_s_0763_br_0722, kmp_s_1096r_0722, kms_s_0055r_0722, kms_s_1091r_0722, s_0055, s_0261, s_0763_b, s_1091, s_1096) = Vmax_r_0722 * (1 / kms_s_0055r_0722)^1 * (1 / kms_s_1091r_0722)^1 * (s_0055^1 * s_1091^1 - s_0261^1 * s_0763_b^1 * s_1096^1 / Keq_r_0722) / ((1 + s_0055 / kms_s_0055r_0722) * (1 + s_1091 / kms_s_1091r_0722) + (1 + s_0261 / kmp_s_0261r_0722) * (1 + s_0763_b / kmp_s_0763_br_0722) * (1 + s_1096 / kmp_s_1096r_0722) - 1) / intracellular
- function_193(Keq_r_0723, Vmax_r_0723, intracellular, kmp_s_1013r_0723, kms_s_0710r_0723, kms_s_0828r_0723, s_0710, s_0828, s_1013) = Vmax_r_0723 * (1 / kms_s_0710r_0723)^1 * (1 / kms_s_0828r_0723)^1 * (s_0710^1 * s_0828^1 - s_1013^1 / Keq_r_0723) / ((1 + s_0710 / kms_s_0710r_0723) * (1 + s_0828 / kms_s_0828r_0723) + 1 + s_1013 / kmp_s_1013r_0723 - 1) / intracellular
- function_194(Keq_r_0725, Vmax_r_0725, intracellular, kmp_s_1020r_0725, kmp_s_1207r_0725, kms_s_0128r_0725, kms_s_1434_br_0725, s_0128, s_1020, s_1207, s_1434_b) = Vmax_r_0725 * (1 / kms_s_0128r_0725)^1 * (1 / kms_s_1434_br_0725)^1 * (s_0128^1 * s_1434_b^1 - s_1020^1 * s_1207^1 / Keq_r_0725) / ((1 + s_0128 / kms_s_0128r_0725) * (1 + s_1434_b / kms_s_1434_br_0725) + (1 + s_1020 / kmp_s_1020r_0725) * (1 + s_1207 / kmp_s_1207r_0725) - 1) / intracellular
- function_195(Keq_r_0726, Vmax_r_0726, intracellular, kmp_s_0128r_0726, kms_s_0410r_0726, s_0128, s_0410) = Vmax_r_0726 * (1 / kms_s_0410r_0726)^1 * (s_0410^1 - s_0128^1 / Keq_r_0726) / (1 + s_0410 / kms_s_0410r_0726 + 1 + s_0128 / kmp_s_0128r_0726 - 1) / intracellular
- function_196(Keq_r_0728, Vmax_r_0728, intracellular, kmp_s_0149r_0728, kmp_s_1091r_0728, kmp_s_1207r_0728, kms_s_0763_br_0728, kms_s_1070r_0728, kms_s_1096r_0728, s_0149, s_0763_b, s_1070, s_1091, s_1096, s_1207) = Vmax_r_0728 * (1 / kms_s_0763_br_0728)^1 * (1 / kms_s_1070r_0728)^1 * (1 / kms_s_1096r_0728)^1 * (s_0763_b^1 * s_1070^1 * s_1096^1 - s_0149^1 * s_1091^1 * s_1207^1 / Keq_r_0728) / ((1 + s_0763_b / kms_s_0763_br_0728) * (1 + s_1070 / kms_s_1070r_0728) * (1 + s_1096 / kms_s_1096r_0728) + (1 + s_0149 / kmp_s_0149r_0728) * (1 + s_1091 / kmp_s_1091r_0728) * (1 + s_1207 / kmp_s_1207r_0728) - 1) / intracellular
- function_197(Keq_r_0765, Vmax_r_0765, intracellular, kmp_s_0181r_0765, kmp_s_0470r_0765, kms_s_0180r_0765, kms_s_0763_br_0765, s_0180, s_0181, s_0470, s_0763_b) = Vmax_r_0765 * (1 / kms_s_0180r_0765)^1 * (1 / kms_s_0763_br_0765)^1 * (s_0180^1 * s_0763_b^1 - s_0181^1 * s_0470^1 / Keq_r_0765) / ((1 + s_0180 / kms_s_0180r_0765) * (1 + s_0763_b / kms_s_0763_br_0765) + (1 + s_0181 / kmp_s_0181r_0765) * (1 + s_0470 / kmp_s_0470r_0765) - 1) / intracellular
- function_198(Keq_r_0771, Vmax_r_0771, intracellular, kmp_s_0446r_0771, kmp_s_0481r_0771, kms_s_0400r_0771, kms_s_0521r_0771, s_0400, s_0446, s_0481, s_0521) = Vmax_r_0771 * (1 / kms_s_0400r_0771)^1 * (1 / kms_s_0521r_0771)^1 * (s_0400^1 * s_0521^1 - s_0446^1 * s_0481^1 / Keq_r_0771) / ((1 + s_0400 / kms_s_0400r_0771) * (1 + s_0521 / kms_s_0521r_0771) + (1 + s_0446 / kmp_s_0446r_0771) * (1 + s_0481 / kmp_s_0481r_0771) - 1) / intracellular
- function_199(Keq_r_0779, Vmax_r_0779, intracellular, kmp_s_0400r_0779, kmp_s_1430r_0779, kms_s_0446r_0779, kms_s_1411r_0779, s_0400, s_0446, s_1411, s_1430) = Vmax_r_0779 * (1 / kms_s_0446r_0779)^1 * (1 / kms_s_1411r_0779)^1 * (s_0446^1 * s_1411^1 - s_0400^1 * s_1430^1 / Keq_r_0779) / ((1 + s_0446 / kms_s_0446r_0779) * (1 + s_1411 / kms_s_1411r_0779) + (1 + s_0400 / kmp_s_0400r_0779) * (1 + s_1430 / kmp_s_1430r_0779) - 1) / intracellular
- function_200(Keq_r_0783, Vmax_r_0783, intracellular, kmp_s_0369r_0783, kmp_s_0763_br_0783, kmp_s_0917r_0783, kms_s_0805r_0783, kms_s_1117r_0783, s_0369, s_0763_b, s_0805, s_0917, s_1117) = Vmax_r_0783 * (1 / kms_s_0805r_0783)^1 * (1 / kms_s_1117r_0783)^1 * (s_0805^1 * s_1117^1 - s_0369^1 * s_0763_b^1 * s_0917^1 / Keq_r_0783) / ((1 + s_0805 / kms_s_0805r_0783) * (1 + s_1117 / kms_s_1117r_0783) + (1 + s_0369 / kmp_s_0369r_0783) * (1 + s_0763_b / kmp_s_0763_br_0783) * (1 + s_0917 / kmp_s_0917r_0783) - 1) / intracellular
- function_201(Keq_r_0789, Vmax_r_0789, intracellular, kmp_s_0763_br_0789, kmp_s_0887r_0789, kmp_s_1207r_0789, kms_s_0469r_0789, kms_s_1151r_0789, s_0469, s_0763_b, s_0887, s_1151, s_1207) = Vmax_r_0789 * (1 / kms_s_0469r_0789)^1 * (1 / kms_s_1151r_0789)^1 * (s_0469^1 * s_1151^1 - s_0763_b^1 * s_0887^1 * s_1207^1 / Keq_r_0789) / ((1 + s_0469 / kms_s_0469r_0789) * (1 + s_1151 / kms_s_1151r_0789) + (1 + s_0763_b / kmp_s_0763_br_0789) * (1 + s_0887 / kmp_s_0887r_0789) * (1 + s_1207 / kmp_s_1207r_0789) - 1) / intracellular
- function_202(Keq_r_0791, Vmax_r_0791, intracellular, kmp_s_1071r_0791, kmp_s_1151r_0791, kms_s_0899r_0791, kms_s_1051r_0791, s_0899, s_1051, s_1071, s_1151) = Vmax_r_0791 * (1 / kms_s_0899r_0791)^1 * (1 / kms_s_1051r_0791)^1 * (s_0899^1 * s_1051^1 - s_1071^1 * s_1151^1 / Keq_r_0791) / ((1 + s_0899 / kms_s_0899r_0791) * (1 + s_1051 / kms_s_1051r_0791) + (1 + s_1071 / kmp_s_1071r_0791) * (1 + s_1151 / kmp_s_1151r_0791) - 1) / intracellular
- function_203(Keq_r_0793, Vmax_r_0793, intracellular, kmp_s_0605r_0793, kmp_s_1155r_0793, kms_s_0331r_0793, kms_s_1154r_0793, s_0331, s_0605, s_1154, s_1155) = Vmax_r_0793 * (1 / kms_s_0331r_0793)^1 * (1 / kms_s_1154r_0793)^1 * (s_0331^1 * s_1154^1 - s_0605^1 * s_1155^1 / Keq_r_0793) / ((1 + s_0331 / kms_s_0331r_0793) * (1 + s_1154 / kms_s_1154r_0793) + (1 + s_0605 / kmp_s_0605r_0793) * (1 + s_1155 / kmp_s_1155r_0793) - 1) / intracellular
- function_204(Keq_r_0794, Vmax_r_0794, intracellular, kmp_s_0470r_0794, kmp_s_1417r_0794, kms_s_0763_br_0794, kms_s_1155r_0794, s_0470, s_0763_b, s_1155, s_1417) = Vmax_r_0794 * (1 / kms_s_0763_br_0794)^1 * (1 / kms_s_1155r_0794)^1 * (s_0763_b^1 * s_1155^1 - s_0470^1 * s_1417^1 / Keq_r_0794) / ((1 + s_0763_b / kms_s_0763_br_0794) * (1 + s_1155 / kms_s_1155r_0794) + (1 + s_0470 / kmp_s_0470r_0794) * (1 + s_1417 / kmp_s_1417r_0794) - 1) / intracellular
- function_205(Keq_r_0825, Vmax_r_0825, intracellular, kmp_s_0185r_0825, kmp_s_0936r_0825, kms_s_0859r_0825, kms_s_0899r_0825, s_0185, s_0859, s_0899, s_0936) = Vmax_r_0825 * (1 / kms_s_0859r_0825)^1 * (1 / kms_s_0899r_0825)^1 * (s_0859^1 * s_0899^1 - s_0185^1 * s_0936^1 / Keq_r_0825) / ((1 + s_0859 / kms_s_0859r_0825) * (1 + s_0899 / kms_s_0899r_0825) + (1 + s_0185 / kmp_s_0185r_0825) * (1 + s_0936 / kmp_s_0936r_0825) - 1) / intracellular
- function_206(Keq_r_0831, Vmax_r_0831, intracellular, kmp_s_0763_br_0831, kmp_s_1226r_0831, kmp_s_1290r_0831, kms_s_1233r_0831, kms_s_1293r_0831, s_0763_b, s_1226, s_1233, s_1290, s_1293) = Vmax_r_0831 * (1 / kms_s_1233r_0831)^1 * (1 / kms_s_1293r_0831)^1 * (s_1233^1 * s_1293^1 - s_0763_b^1 * s_1226^1 * s_1290^1 / Keq_r_0831) / ((1 + s_1233 / kms_s_1233r_0831) * (1 + s_1293 / kms_s_1293r_0831) + (1 + s_0763_b / kmp_s_0763_br_0831) * (1 + s_1226 / kmp_s_1226r_0831) * (1 + s_1290 / kmp_s_1290r_0831) - 1) / intracellular
- function_207(Keq_r_0847, Vmax_r_0847, intracellular, kmp_s_0090r_0847, kmp_s_0511r_0847, kmp_s_0763_br_0847, kms_s_0485r_0847, kms_s_1020r_0847, s_0090, s_0485, s_0511, s_0763_b, s_1020) = Vmax_r_0847 * (1 / kms_s_0485r_0847)^1 * (1 / kms_s_1020r_0847)^1 * (s_0485^1 * s_1020^1 - s_0090^1 * s_0511^1 * s_0763_b^2 / Keq_r_0847) / ((1 + s_0485 / kms_s_0485r_0847) * (1 + s_1020 / kms_s_1020r_0847) + (1 + s_0090 / kmp_s_0090r_0847) * (1 + s_0511 / kmp_s_0511r_0847) * (1 + s_0763_b / kmp_s_0763_br_0847) - 1) / intracellular
- function_208(Keq_r_0850, Vmax_r_0850, intracellular, kmp_s_0470r_0850, kmp_s_1233r_0850, kms_s_1219r_0850, s_0470, s_1219, s_1233) = Vmax_r_0850 * (1 / kms_s_1219r_0850)^1 * (s_1219^1 - s_0470^1 * s_1233^1 / Keq_r_0850) / (1 + s_1219 / kms_s_1219r_0850 + (1 + s_0470 / kmp_s_0470r_0850) * (1 + s_1233 / kmp_s_1233r_0850) - 1) / intracellular
- function_209(Keq_r_0853, Vmax_r_0853, intracellular, kmp_s_0511r_0853, kmp_s_0763_br_0853, kmp_s_1219r_0853, kms_s_0485r_0853, kms_s_0943r_0853, s_0485, s_0511, s_0763_b, s_0943, s_1219) = Vmax_r_0853 * (1 / kms_s_0485r_0853)^1 * (1 / kms_s_0943r_0853)^1 * (s_0485^1 * s_0943^1 - s_0511^1 * s_0763_b^2 * s_1219^1 / Keq_r_0853) / ((1 + s_0485 / kms_s_0485r_0853) * (1 + s_0943 / kms_s_0943r_0853) + (1 + s_0511 / kmp_s_0511r_0853) * (1 + s_0763_b / kmp_s_0763_br_0853) * (1 + s_1219 / kmp_s_1219r_0853) - 1) / intracellular
- function_210(Keq_r_0856, Vmax_r_0856, intracellular, kmp_s_0397r_0856, kmp_s_0763_br_0856, kmp_s_1349r_0856, kmp_s_1517r_0856, kms_s_0206r_0856, kms_s_1521r_0856, s_0206, s_0397, s_0763_b, s_1349, s_1517, s_1521) = Vmax_r_0856 * (1 / kms_s_0206r_0856)^1 * (1 / kms_s_1521r_0856)^1 * (s_0206^1 * s_1521^1 - s_0397^1 * s_0763_b^2 * s_1349^1 * s_1517^1 / Keq_r_0856) / ((1 + s_0206 / kms_s_0206r_0856) * (1 + s_1521 / kms_s_1521r_0856) + (1 + s_0397 / kmp_s_0397r_0856) * (1 + s_0763_b / kmp_s_0763_br_0856) * (1 + s_1349 / kmp_s_1349r_0856) * (1 + s_1517 / kmp_s_1517r_0856) - 1) / intracellular
- function_212(Keq_r_0861, Vmax_r_0861, intracellular, kmp_s_0549r_0861, kms_s_0410r_0861, s_0410, s_0549) = Vmax_r_0861 * (1 / kms_s_0410r_0861)^1 * (s_0410^1 - s_0549^1 / Keq_r_0861) / (1 + s_0410 / kms_s_0410r_0861 + 1 + s_0549 / kmp_s_0549r_0861 - 1) / intracellular
- function_215(Keq_r_0873, Vmax_r_0873, intracellular, kmp_s_1228r_0873, kmp_s_1290r_0873, kms_s_1225r_0873, kms_s_1293r_0873, s_1225, s_1228, s_1290, s_1293) = Vmax_r_0873 * (1 / kms_s_1225r_0873)^1 * (1 / kms_s_1293r_0873)^1 * (s_1225^1 * s_1293^1 - s_1228^1 * s_1290^1 / Keq_r_0873) / ((1 + s_1225 / kms_s_1225r_0873) * (1 + s_1293 / kms_s_1293r_0873) + (1 + s_1228 / kmp_s_1228r_0873) * (1 + s_1290 / kmp_s_1290r_0873) - 1) / intracellular
- function_216(Keq_r_0874, Vmax_r_0874, intracellular, kmp_s_0763_br_0874, kmp_s_1225r_0874, kmp_s_1290r_0874, kms_s_1226r_0874, kms_s_1293r_0874, s_0763_b, s_1225, s_1226, s_1290, s_1293) = Vmax_r_0874 * (1 / kms_s_1226r_0874)^1 * (1 / kms_s_1293r_0874)^1 * (s_1226^1 * s_1293^1 - s_0763_b^1 * s_1225^1 * s_1290^1 / Keq_r_0874) / ((1 + s_1226 / kms_s_1226r_0874) * (1 + s_1293 / kms_s_1293r_0874) + (1 + s_0763_b / kmp_s_0763_br_0874) * (1 + s_1225 / kmp_s_1225r_0874) * (1 + s_1290 / kmp_s_1290r_0874) - 1) / intracellular
- function_217(Keq_r_0875, Vmax_r_0875, intracellular, kmp_s_0553r_0875, kms_s_0554r_0875, s_0553, s_0554) = Vmax_r_0875 * (1 / kms_s_0554r_0875)^1 * (s_0554^1 - s_0553^1 / Keq_r_0875) / (1 + s_0554 / kms_s_0554r_0875 + 1 + s_0553 / kmp_s_0553r_0875 - 1) / intracellular
- function_218(Keq_r_0877, Vmax_r_0877, intracellular, kmp_s_0021r_0877, kmp_s_0400r_0877, kms_s_0022r_0877, kms_s_0446r_0877, s_0021, s_0022, s_0400, s_0446) = Vmax_r_0877 * (1 / kms_s_0022r_0877)^1 * (1 / kms_s_0446r_0877)^1 * (s_0022^1 * s_0446^1 - s_0021^1 * s_0400^1 / Keq_r_0877) / ((1 + s_0022 / kms_s_0022r_0877) * (1 + s_0446 / kms_s_0446r_0877) + (1 + s_0021 / kmp_s_0021r_0877) * (1 + s_0400 / kmp_s_0400r_0877) - 1) / intracellular
- function_219(Keq_r_0881, Vmax_r_0881, intracellular, kmp_s_0079r_0881, kms_s_0080r_0881, kms_s_1434_br_0881, s_0079, s_0080, s_1434_b) = Vmax_r_0881 * (1 / kms_s_0080r_0881)^1 * (1 / kms_s_1434_br_0881)^1 * (s_0080^1 * s_1434_b^1 - s_0079^1 / Keq_r_0881) / ((1 + s_0080 / kms_s_0080r_0881) * (1 + s_1434_b / kms_s_1434_br_0881) + 1 + s_0079 / kmp_s_0079r_0881 - 1) / intracellular
- function_220(Keq_r_0882, Vmax_r_0882, intracellular, kmp_s_0080r_0882, kmp_s_0605r_0882, kmp_s_0763_br_0882, kms_s_0334r_0882, kms_s_1434_br_0882, s_0080, s_0334, s_0605, s_0763_b, s_1434_b) = Vmax_r_0882 * (1 / kms_s_0334r_0882)^1 * (1 / kms_s_1434_br_0882)^1 * (s_0334^1 * s_1434_b^1 - s_0080^1 * s_0605^1 * s_0763_b^1 / Keq_r_0882) / ((1 + s_0334 / kms_s_0334r_0882) * (1 + s_1434_b / kms_s_1434_br_0882) + (1 + s_0080 / kmp_s_0080r_0882) * (1 + s_0605 / kmp_s_0605r_0882) * (1 + s_0763_b / kmp_s_0763_br_0882) - 1) / intracellular
- function_221(Keq_r_0883, Vmax_r_0883, intracellular, kmp_s_0318r_0883, kmp_s_0763_br_0883, kms_s_0316r_0883, kms_s_0470r_0883, s_0316, s_0318, s_0470, s_0763_b) = Vmax_r_0883 * (1 / kms_s_0316r_0883)^1 * (1 / kms_s_0470r_0883)^1 * (s_0316^1 * s_0470^1 - s_0318^1 * s_0763_b^1 / Keq_r_0883) / ((1 + s_0316 / kms_s_0316r_0883) * (1 + s_0470 / kms_s_0470r_0883) + (1 + s_0318 / kmp_s_0318r_0883) * (1 + s_0763_b / kmp_s_0763_br_0883) - 1) / intracellular
- function_222(Keq_r_0884, Vmax_r_0884, intracellular, kmp_s_0316r_0884, kmp_s_0400r_0884, kmp_s_0763_br_0884, kmp_s_1207r_0884, kms_s_0158r_0884, kms_s_0446r_0884, s_0158, s_0316, s_0400, s_0446, s_0763_b, s_1207) = Vmax_r_0884 * (1 / kms_s_0158r_0884)^1 * (1 / kms_s_0446r_0884)^1 * (s_0158^1 * s_0446^1 - s_0316^1 * s_0400^1 * s_0763_b^2 * s_1207^1 / Keq_r_0884) / ((1 + s_0158 / kms_s_0158r_0884) * (1 + s_0446 / kms_s_0446r_0884) + (1 + s_0316 / kmp_s_0316r_0884) * (1 + s_0400 / kmp_s_0400r_0884) * (1 + s_0763_b / kmp_s_0763_br_0884) * (1 + s_1207 / kmp_s_1207r_0884) - 1) / intracellular
- function_223(Keq_r_0885, Vmax_r_0885, intracellular, kmp_s_0309r_0885, kmp_s_0325r_0885, kms_s_0122r_0885, kms_s_0317r_0885, s_0122, s_0309, s_0317, s_0325) = Vmax_r_0885 * (1 / kms_s_0122r_0885)^1 * (1 / kms_s_0317r_0885)^1 * (s_0122^1 * s_0317^1 - s_0309^1 * s_0325^1 / Keq_r_0885) / ((1 + s_0122 / kms_s_0122r_0885) * (1 + s_0317 / kms_s_0317r_0885) + (1 + s_0309 / kmp_s_0309r_0885) * (1 + s_0325 / kmp_s_0325r_0885) - 1) / intracellular
- function_224(Keq_r_0886, Vmax_r_0886, intracellular, kmp_s_0009r_0886, kmp_s_0400r_0886, kmp_s_0763_br_0886, kmp_s_1207r_0886, kms_s_0318r_0886, kms_s_0446r_0886, kms_s_0881r_0886, s_0009, s_0318, s_0400, s_0446, s_0763_b, s_0881, s_1207) = Vmax_r_0886 * (1 / kms_s_0318r_0886)^1 * (1 / kms_s_0446r_0886)^1 * (1 / kms_s_0881r_0886)^1 * (s_0318^1 * s_0446^1 * s_0881^1 - s_0009^1 * s_0400^1 * s_0763_b^1 * s_1207^1 / Keq_r_0886) / ((1 + s_0318 / kms_s_0318r_0886) * (1 + s_0446 / kms_s_0446r_0886) * (1 + s_0881 / kms_s_0881r_0886) + (1 + s_0009 / kmp_s_0009r_0886) * (1 + s_0400 / kmp_s_0400r_0886) * (1 + s_0763_b / kmp_s_0763_br_0886) * (1 + s_1207 / kmp_s_1207r_0886) - 1) / intracellular
- function_225(Keq_r_0887, Vmax_r_0887, intracellular, kmp_s_0078r_0887, kms_s_1066r_0887, s_0078, s_1066) = Vmax_r_0887 * (1 / kms_s_1066r_0887)^1 * (s_1066^1 - s_0078^1 / Keq_r_0887) / (1 + s_1066 / kms_s_1066r_0887 + 1 + s_0078 / kmp_s_0078r_0887 - 1) / intracellular
- function_226(Keq_r_0888, Vmax_r_0888, intracellular, kmp_s_0158r_0888, kmp_s_0400r_0888, kmp_s_0763_br_0888, kmp_s_0899r_0888, kmp_s_1207r_0888, kms_s_0446r_0888, kms_s_0907r_0888, kms_s_1052r_0888, kms_s_1434_br_0888, s_0158, s_0400, s_0446, s_0763_b, s_0899, s_0907, s_1052, s_1207, s_1434_b) = Vmax_r_0888 * (1 / kms_s_0446r_0888)^1 * (1 / kms_s_0907r_0888)^1 * (1 / kms_s_1052r_0888)^1 * (1 / kms_s_1434_br_0888)^1 * (s_0446^1 * s_0907^1 * s_1052^1 * s_1434_b^1 - s_0158^1 * s_0400^1 * s_0763_b^1 * s_0899^1 * s_1207^1 / Keq_r_0888) / ((1 + s_0446 / kms_s_0446r_0888) * (1 + s_0907 / kms_s_0907r_0888) * (1 + s_1052 / kms_s_1052r_0888) * (1 + s_1434_b / kms_s_1434_br_0888) + (1 + s_0158 / kmp_s_0158r_0888) * (1 + s_0400 / kmp_s_0400r_0888) * (1 + s_0763_b / kmp_s_0763_br_0888) * (1 + s_0899 / kmp_s_0899r_0888) * (1 + s_1207 / kmp_s_1207r_0888) - 1) / intracellular
- function_227(Keq_r_0889, Vmax_r_0889, intracellular, kmp_s_0309r_0889, kmp_s_0763_br_0889, kmp_s_1052r_0889, kms_s_0122r_0889, kms_s_1048r_0889, s_0122, s_0309, s_0763_b, s_1048, s_1052) = Vmax_r_0889 * (1 / kms_s_0122r_0889)^1 * (1 / kms_s_1048r_0889)^1 * (s_0122^1 * s_1048^1 - s_0309^1 * s_0763_b^1 * s_1052^1 / Keq_r_0889) / ((1 + s_0122 / kms_s_0122r_0889) * (1 + s_1048 / kms_s_1048r_0889) + (1 + s_0309 / kmp_s_0309r_0889) * (1 + s_0763_b / kmp_s_0763_br_0889) * (1 + s_1052 / kmp_s_1052r_0889) - 1) / intracellular
- function_228(Keq_r_0890, Vmax_r_0890, intracellular, kmp_s_0400r_0890, kmp_s_0763_br_0890, kmp_s_1048r_0890, kmp_s_1207r_0890, kms_s_0333r_0890, kms_s_0446r_0890, kms_s_0740r_0890, s_0333, s_0400, s_0446, s_0740, s_0763_b, s_1048, s_1207) = Vmax_r_0890 * (1 / kms_s_0333r_0890)^1 * (1 / kms_s_0446r_0890)^1 * (1 / kms_s_0740r_0890)^1 * (s_0333^1 * s_0446^1 * s_0740^1 - s_0400^1 * s_0763_b^1 * s_1048^1 * s_1207^1 / Keq_r_0890) / ((1 + s_0333 / kms_s_0333r_0890) * (1 + s_0446 / kms_s_0446r_0890) * (1 + s_0740 / kms_s_0740r_0890) + (1 + s_0400 / kmp_s_0400r_0890) * (1 + s_0763_b / kmp_s_0763_br_0890) * (1 + s_1048 / kmp_s_1048r_0890) * (1 + s_1207 / kmp_s_1207r_0890) - 1) / intracellular
- function_229(Keq_r_0891, Vmax_r_0891, intracellular, kmp_s_0331r_0891, kmp_s_0434r_0891, kmp_s_0763_br_0891, kms_s_0427r_0891, kms_s_0446r_0891, s_0331, s_0427, s_0434, s_0446, s_0763_b) = Vmax_r_0891 * (1 / kms_s_0427r_0891)^1 * (1 / kms_s_0446r_0891)^1 * (s_0427^1 * s_0446^1 - s_0331^1 * s_0434^1 * s_0763_b^1 / Keq_r_0891) / ((1 + s_0427 / kms_s_0427r_0891) * (1 + s_0446 / kms_s_0446r_0891) + (1 + s_0331 / kmp_s_0331r_0891) * (1 + s_0434 / kmp_s_0434r_0891) * (1 + s_0763_b / kmp_s_0763_br_0891) - 1) / intracellular
- function_230(Keq_r_0911, Vmax_r_0911, intracellular, kmp_s_0470r_0911, kmp_s_0859r_0911, kmp_s_1434_br_0911, kms_s_0763_br_0911, kms_s_1258r_0911, s_0470, s_0763_b, s_0859, s_1258, s_1434_b) = Vmax_r_0911 * (1 / kms_s_0763_br_0911)^1 * (1 / kms_s_1258r_0911)^1 * (s_0763_b^1 * s_1258^1 - s_0470^1 * s_0859^1 * s_1434_b^1 / Keq_r_0911) / ((1 + s_0763_b / kms_s_0763_br_0911) * (1 + s_1258 / kms_s_1258r_0911) + (1 + s_0470 / kmp_s_0470r_0911) * (1 + s_0859 / kmp_s_0859r_0911) * (1 + s_1434_b / kmp_s_1434_br_0911) - 1) / intracellular
- function_231(Keq_r_0913, Vmax_r_0913, intracellular, kmp_s_0209r_0913, kmp_s_0470r_0913, kmp_s_1096r_0913, kms_s_1091r_0913, kms_s_1258r_0913, s_0209, s_0470, s_1091, s_1096, s_1258) = Vmax_r_0913 * (1 / kms_s_1091r_0913)^1 * (1 / kms_s_1258r_0913)^1 * (s_1091^1 * s_1258^1 - s_0209^1 * s_0470^1 * s_1096^1 / Keq_r_0913) / ((1 + s_1091 / kms_s_1091r_0913) * (1 + s_1258 / kms_s_1258r_0913) + (1 + s_0209 / kmp_s_0209r_0913) * (1 + s_0470 / kmp_s_0470r_0913) * (1 + s_1096 / kmp_s_1096r_0913) - 1) / intracellular
- function_232(Keq_r_0934, Vmax_r_0934, intracellular, kmp_s_0320r_0934, kmp_s_1207r_0934, kms_s_0319r_0934, kms_s_1434_br_0934, s_0319, s_0320, s_1207, s_1434_b) = Vmax_r_0934 * (1 / kms_s_0319r_0934)^1 * (1 / kms_s_1434_br_0934)^1 * (s_0319^1 * s_1434_b^1 - s_0320^1 * s_1207^1 / Keq_r_0934) / ((1 + s_0319 / kms_s_0319r_0934) * (1 + s_1434_b / kms_s_1434_br_0934) + (1 + s_0320 / kmp_s_0320r_0934) * (1 + s_1207 / kmp_s_1207r_0934) - 1) / intracellular
- function_233(Keq_r_0936, Vmax_r_0936, intracellular, kmp_s_0939r_0936, kmp_s_1091r_0936, kms_s_0120r_0936, kms_s_0763_br_0936, kms_s_1096r_0936, s_0120, s_0763_b, s_0939, s_1091, s_1096) = Vmax_r_0936 * (1 / kms_s_0120r_0936)^1 * (1 / kms_s_0763_br_0936)^2 * (1 / kms_s_1096r_0936)^1 * (s_0120^1 * s_0763_b^2 * s_1096^1 - s_0939^1 * s_1091^1 / Keq_r_0936) / ((1 + s_0120 / kms_s_0120r_0936) * (1 + s_0763_b / kms_s_0763_br_0936) * (1 + s_1096 / kms_s_1096r_0936) + (1 + s_0939 / kmp_s_0939r_0936) * (1 + s_1091 / kmp_s_1091r_0936) - 1) / intracellular
- function_234(Keq_r_0937, Vmax_r_0937, intracellular, kmp_s_0400r_0937, kmp_s_0763_br_0937, kmp_s_1156r_0937, kmp_s_1207r_0937, kms_s_0446r_0937, kms_s_0458r_0937, kms_s_1277r_0937, s_0400, s_0446, s_0458, s_0763_b, s_1156, s_1207, s_1277) = Vmax_r_0937 * (1 / kms_s_0446r_0937)^1 * (1 / kms_s_0458r_0937)^1 * (1 / kms_s_1277r_0937)^1 * (s_0446^1 * s_0458^1 * s_1277^1 - s_0400^1 * s_0763_b^1 * s_1156^1 * s_1207^1 / Keq_r_0937) / ((1 + s_0446 / kms_s_0446r_0937) * (1 + s_0458 / kms_s_0458r_0937) * (1 + s_1277 / kms_s_1277r_0937) + (1 + s_0400 / kmp_s_0400r_0937) * (1 + s_0763_b / kmp_s_0763_br_0937) * (1 + s_1156 / kmp_s_1156r_0937) * (1 + s_1207 / kmp_s_1207r_0937) - 1) / intracellular
- function_236(Keq_r_0940, Vmax_r_0940, intracellular, kmp_s_0380r_0940, kmp_s_0470r_0940, kmp_s_1087r_0940, kms_s_0514r_0940, kms_s_1082r_0940, kms_s_1277r_0940, s_0380, s_0470, s_0514, s_1082, s_1087, s_1277) = Vmax_r_0940 * (1 / kms_s_0514r_0940)^1 * (1 / kms_s_1082r_0940)^1 * (1 / kms_s_1277r_0940)^1 * (s_0514^1 * s_1082^1 * s_1277^1 - s_0380^1 * s_0470^1 * s_1087^1 / Keq_r_0940) / ((1 + s_0514 / kms_s_0514r_0940) * (1 + s_1082 / kms_s_1082r_0940) * (1 + s_1277 / kms_s_1277r_0940) + (1 + s_0380 / kmp_s_0380r_0940) * (1 + s_0470 / kmp_s_0470r_0940) * (1 + s_1087 / kmp_s_1087r_0940) - 1) / intracellular
- function_237(Keq_r_0941, Vmax_r_0941, intracellular, kmp_s_0446r_0941, kmp_s_1277r_0941, kms_s_0400r_0941, kms_s_0763_br_0941, kms_s_1243r_0941, s_0400, s_0446, s_0763_b, s_1243, s_1277) = Vmax_r_0941 * (1 / kms_s_0400r_0941)^1 * (1 / kms_s_0763_br_0941)^1 * (1 / kms_s_1243r_0941)^1 * (s_0400^1 * s_0763_b^1 * s_1243^1 - s_0446^1 * s_1277^1 / Keq_r_0941) / ((1 + s_0400 / kms_s_0400r_0941) * (1 + s_0763_b / kms_s_0763_br_0941) * (1 + s_1243 / kms_s_1243r_0941) + (1 + s_0446 / kmp_s_0446r_0941) * (1 + s_1277 / kmp_s_1277r_0941) - 1) / intracellular
- function_238(Keq_r_0948, Vmax_r_0948, intracellular, kmp_s_0335r_0948, kmp_s_1207r_0948, kmp_s_1434_br_0948, kms_s_0163r_0948, kms_s_0320r_0948, s_0163, s_0320, s_0335, s_1207, s_1434_b) = Vmax_r_0948 * (1 / kms_s_0163r_0948)^1 * (1 / kms_s_0320r_0948)^1 * (s_0163^1 * s_0320^1 - s_0335^1 * s_1207^1 * s_1434_b^2 / Keq_r_0948) / ((1 + s_0163 / kms_s_0163r_0948) * (1 + s_0320 / kms_s_0320r_0948) + (1 + s_0335 / kmp_s_0335r_0948) * (1 + s_1207 / kmp_s_1207r_0948) * (1 + s_1434_b / kmp_s_1434_br_0948) - 1) / intracellular
- function_239(Keq_r_0949, Vmax_r_0949, intracellular, kmp_s_0320r_0949, kmp_s_1283r_0949, kms_s_0335r_0949, s_0320, s_0335, s_1283) = Vmax_r_0949 * (1 / kms_s_0335r_0949)^2 * (s_0335^2 - s_0320^1 * s_1283^1 / Keq_r_0949) / (1 + s_0335 / kms_s_0335r_0949 + (1 + s_0320 / kmp_s_0320r_0949) * (1 + s_1283 / kmp_s_1283r_0949) - 1) / intracellular

This is Stanford2013 - Kinetic model of yeast metabolic network (regulation) (BioModels BIOMD0000000497).

Organism: Saccharomyces cerevisiae
Publication: PMID 24324546
Annotated as: GO:0008152, GO:1901576

Stanford2013 - Kinetic model of yeast metabolic network (standard)
Large-scale model construction based on a logical layering of data such as reaction fluxes, metabolite concentrations, and kinetic constants. This model is built with regulatory information.
This model is described in the article:
Systematic construction of kinetic models from genome-scale metabolic networks.
Stanford NJ, Lubitz T, Smallbone K, Klipp E, Mendes P, Liebermeister W.
PLoS ONE 2013; 8(11): e79195
Abstract:
The quantitative effects of environmental and genetic perturbations on metabolism can be studied in silico using kinetic models. We present a strategy for large-scale model construction based on a logical layering of data such as reaction fluxes, metabolite concentrations, and kinetic constants. The resulting models contain realistic standard rate laws and plausible parameters, adhere to the laws of thermodynamics, and reproduce a predefined steady state. These features have not been simultaneously achieved by previous workflows. We demonstrate the advantages and limitations of the workflow by translating the yeast consensus metabolic network into a kinetic model. Despite crudely selected data, the model shows realistic control behaviour, a stable dynamic, and realistic response to perturbations in extracellular glucose concentrations. The paper concludes by outlining how new data can continuously be fed into the workflow and how iterative model building can assist in directing experiments. (part 13 of 14)